MNXR188223: Hdd2coa intracellular transport

Reaction: (2E)-hexadecenoyl-CoA [side 1] = (2E)-hexadecenoyl-CoA [side 2]
Mass and charge balanced. Transport between compartments.
Compounds:
- (2E)-hexadecenoyl-CoA (MNXM1104633; chebi:61526), C37H60N7O17P3S, charge -4, SMILES CCCCCCCCCCCCC/C=C/C(=O)SCCNC(=O)CCNC(=O)[C@H](O)C(C)(C)COP(=O)([O-])OP(=O)([O-])OC[C@H]1O[C@@H](N2C=NC3=C2N=CN=C3N)[C@H](O)[C@@H]1OP(=O)([O-])[O-]

The same reaction in each source database:
- BiGG HDD2COAtx (Hdd2coa intracellular transport): Trans-Hexadec-2-enoyl-CoA [peroxisome] = Trans-Hexadec-2-enoyl-CoA [cytosol]
- ModelSEED rxn31916 (TR_met257_c_m): (2E)-Hexadecenoyl-CoA [inside] = (2E)-Hexadecenoyl-CoA [outside]
- ModelSEED rxn31918 (TR_met257_c_p): (2E)-Hexadecenoyl-CoA [inside] = (2E)-Hexadecenoyl-CoA [outside]
- ModelSEED rxn31926 (TR_met257_c_x): (2E)-Hexadecenoyl-CoA [inside] = (2E)-Hexadecenoyl-CoA [outside]
- VMH HDD2COAtx: trans-Hexadec-2-enoyl-CoA [cytosol] => trans-Hexadec-2-enoyl-CoA [peroxisome]
